Data on one enzyme class from the literature (BRENDA) (part 4 of 7)
Substrates and products in Bacillus licheniformis: (R)-(+)-limonene + 2 O2 + 2 NADPH -> (R)-cis-1,2-limonene epoxide + cis-carveol + 2 NADP+ + 2 H2O (CYP102A7, high activity) [Dietrich 2008]; (S)-(-)-limonene + NADPH + O2 -> (S)-trans-1,2 limonene epoxide + NADP+ + H2O (CYP102A7, high activity) [Dietrich 2008]; 10-p-nitrophenoxydecanoic acid + NADPH + O2 -> ? (CYP102A7) [Dietrich 2008]; 12-methyl-myristic acid + NADPH + O2 -> ? (CYP102A7) [Dietrich 2008]; 12-methyl-tetradecanoic acid + NADPH + O2 -> ? (CYP102A7) [Dietrich 2008]; 13-methyl-myristic acid + NADPH + O2 -> ? (CYP102A7) [Dietrich 2008]; 13-methyl-tetradecanoic acid + NADPH + O2 -> ? (CYP102A7) [Dietrich 2008]; 3 geranylacetone + 3 NADPH + 3 H+ + 3 O2 -> 9,10-epoxygeranylacetone + 11-hydroxygeranylacetone + 5,6-epoxygeranylacetone + 3 NADP+ + 3 H2O (CYP102A7, high activity) [Dietrich 2008]; 7-ethoxycoumarin + NADPH + H+ + O2 -> 7-hydroxycoumarin + NADP+ + H2O + ? (CYP102A7 catalyses dealkylation, although with activity much lower than towards fatty acids) [Dietrich 2008]; alpha-ionone + NADPH + O2 -> ? (CYP102A7, high activity) [Dietrich 2008]; arachidonic acid + O2 + NADPH -> 20-hydroxyeicosatetraenoic acid + H2O + NADP+ (CYP102A7) [Dietrich 2008]; beta-ionone + NADPH + O2 -> 4-hydroxy-beta-ionone + NADP+ + H2O (CYP102A7, high activity) [Dietrich 2008]; cytochrome c + NADH + H+ + O2 <=> ? [Dietrich 2008]; cytochrome c + O2 + NADH <=> ? [Dietrich 2008]; dodecanoic acid + NADPH + O2 -> ? (CYP102A7) [Dietrich 2008]; hexadecanoic acid + NADPH + O2 -> ? (CYP102A7, highest binding affinity) [Dietrich 2008]; lauric acid + NADPH + O2 -> ? (CYP102A7) [Dietrich 2008]; linoleic acid + NADPH + O2 -> ? (CYP102A1, CYP102A2, CYP102A3 and CYP102A7. CYP102A7 with high binding affinity) [Dietrich 2008]; CYP102A7 is active towards medium-chain fatty acids but shows a strong preference for saturated over unsaturated fatty acids. Besides fatty acids, CYP102A7 is able to catalyse the oxidation of cyclic and acyclic terpenes with high activity and coupling efficiency. 7-methoxycoumarin is not converted by CYP102A7. No NADPH consumption with 11-deoxycortisol, dextromethorphane, testosterone and cyclic and acyclic alkanes as substrates [Dietrich 2008]; myristic acid + NADPH + O2 -> ? (CYP102A7) [Dietrich 2008]; nerylacetone + NADPH + O2 -> 9,10-epoxynerylacetone + 5,6-epoxynerylacetone + NADP+ + H2O (CYP102A7, high activity) [Dietrich 2008]; oleic acid + NADPH + O2 -> ? (CYP102A1, CYP102A2, CYP102A3 and CYP102A7) [Dietrich 2008]
Substrates and products in Bacillus licheniformis: palmitic acid + NADPH + O2 -> ? (CYP102A7) [Dietrich 2008]; palmitoleic acid + NADPH + O2 -> ? (CYP102A7) [Dietrich 2008]; stearic acid + NADPH + O2 -> ? (CYP102A7) [Dietrich 2008]; tetradecanoic acid + NADPH + O2 -> ? (CYP102A7, highest activity) [Dietrich 2008]
Cofactors in Bacillus licheniformis: FAD [Dietrich 2008]; FMN [Dietrich 2008]; NADPH [Dietrich 2008]
Inhibitors (-) in Bacillus licheniformis: dimethyl sulfoxide (CYP102A7 exhibits 50% of its initial activity in the presence of 26% dimethyl sulfoxide) [Dietrich 2008]
KM in Bacillus licheniformis: 0.0041 mM for cytochrome c (CYP102A7, at pH 7.5) [Dietrich 2008]; 0.0118 mM for stearic acid (CYP102A7, at pH 7.5) [Dietrich 2008]; 0.0129 mM for 12-methyl-tetradecanoic acid (CYP102A7, at pH 7.5) [Dietrich 2008]; 0.0165 mM for palmitoleic acid (CYP102A7, at pH 7.5) [Dietrich 2008]; 0.0165 mM for 13-methyl-tetradecanoic acid (CYP102A7, at pH 7.5) [Dietrich 2008]; 0.0386 mM for hexadecanoic acid (CYP102A7, at pH 7.5, highest activity) [Dietrich 2008]; 0.0509 mM for tetradecanoic acid (CYP102A7, at pH 7.5, highest activity) [Dietrich 2008]; 0.0551 mM for linoleic acid (CYP102A7, at pH 7.5) [Dietrich 2008]; 0.102 mM for dodecanoic acid (CYP102A7, at pH 7.5) [Dietrich 2008]
kcat in Bacillus licheniformis: 13.9 s-1 for 12-methyl-tetradecanoic acid (CYP102A7, at pH 7.5) [Dietrich 2008]; 16.18 s-1 for stearic acid (CYP102A7, at pH 7.5) [Dietrich 2008]; 21.1 s-1 for 13-methyl-tetradecanoic acid (CYP102A7, at pH 7.5) [Dietrich 2008]; 22.8 s-1 for palmitoleic acid (CYP102A7, at pH 7.5) [Dietrich 2008]; 25.65 s-1 for hexadecanoic acid (CYP102A7, at pH 7.5, highest binding affinity) [Dietrich 2008]; 27.7 s-1 for dodecanoic acid (CYP102A7, at pH 7.5) [Dietrich 2008]; 29.3 s-1 for linoleic acid (CYP102A7, at pH 7.5) [Dietrich 2008]; 59.8 s-1 for tetradecanoic acid (CYP102A7, at pH 7.5, highest activity) [Dietrich 2008]; 122.4 s-1 for cytochrome c (CYP102A7, at pH 7.5) [Dietrich 2008]
Subunits in Bacillus licheniformis: x * 120000, SDS-PAGE [Dietrich 2008]
Molecular weight in Bacillus licheniformis: 120000 Da (x * 120000, SDS-PAGE) [Dietrich 2008]
pH optimum in Bacillus licheniformis: 7.5 [Dietrich 2008]
pH stability in Bacillus licheniformis: 6-9 (results in a loss of coupling efficiency in the reaction with tetradecanoic acid) [Dietrich 2008]
Thermal stability in Bacillus licheniformis: 27.5 °C (half-life of CYP102A7 at room temperature approximately 100 min. Increased activity (115%) after incubation at 27.5°C, higher temperatures result in a steady loss of activity against tetradecanoic acid. No activity after incubation at 60°C) [Dietrich 2008]
Cloning in Bacillus licheniformis: plasmid propagation in Escherichia coli DH5alpha, heterologous expression of CYP102A1, CYP102A2, CYP102A3 and CYP102A7 from vector pET 28a(+) in Escherichia coli BL21 (DE3) [Dietrich 2008]
Purification in Bacillus licheniformis: CYP102A7 purified by immobilised metal affinity chromatography using the N-terminally attached His6-tag, 6.6fold, ca. 95% pure [Dietrich 2008]
Reaction and mechanism in Papilio polyxenes: RH + [reduced NADPH-hemoprotein reductase] + O2 = ROH + [oxidized NADPH-hemoprotein reductase] + H2O (formation of a resonant network stabilizing the P450s catalytic site and allowing for interaction with substrates) [Baudry 2003]
Substrates and products in Papilio polyxenes: 2-hydroxy-1-(4-hydroxyphenyl)guanidine + [reduced NADPH-hemoprotein reductase] + O2 -> ? [Chen 2002]; bergapten + [reduced NADPH-hemoprotein reductase] + O2 -> ? + [oxidized NADPH-hemoprotein reductase] + H2O [Chen 2002, Baudry 2003]; isopimpinellin + [reduced NADPH-hemoprotein reductase] + O2 -> ? + [oxidized NADPH-hemoprotein reductase] + H2O [Chen 2002]; psoralen + [reduced NADPH-hemoprotein reductase] + O2 -> ? + [oxidized NADPH-hemoprotein reductase] + H2O [Chen 2002]; xanthotoxin + reduced flavoprotein + O2 -> ? + oxidized flavoprotein + H2O [Chen 2002, Baudry 2003]; coumarin + [reduced NADPH-hemoprotein reductase] + O2 -> ? + [oxidized NADPH-hemoprotein reductase] + H2O [Baudry 2003]; pilocarpine + [reduced NADPH-hemoprotein reductase] + O2 -> ? + [oxidized NADPH-hemoprotein reductase] + H2O [Baudry 2003]
Cofactors in Papilio polyxenes: cytochrome P450 [Chen 2002, Baudry 2003]
Variants in Papilio polyxenes: F116A (no enzymatic activity) [Chen 2002]; F116C (no enzymatic activity) [Chen 2002]; F116H (no enzymatic activity) [Chen 2002]; F116I (no enzymatic activity) [Chen 2002]; F116L (no enzymatic activity) [Chen 2002]; F116L/F484L (no enzymatic activity) [Chen 2002]; F116L/F484Y (no enzymatic activity) [Chen 2002]; F116S (no enzymatic activity) [Chen 2002]; F116V (no enzymatic activity) [Chen 2002]; F116W (some enzymatic activity against bergapten, xanthotoxin) [Chen 2002]; F116Y (reduced enzymatic activity) [Chen 2002]; F116Y/F484H (no enzymatic activity) [Chen 2002]; F116Y/F484Y (no enzymatic activity) [Chen 2002]; F206L (no enzymatic activity) [Chen 2002]; F484C (no enzymatic activity) [Chen 2002]; F484D (no enzymatic activity) [Chen 2002]; F484H (no enzymatic activity) [Chen 2002]; F484L (no enzymatic activity) [Chen 2002]; F484S (no enzymatic activity) [Chen 2002]; F484V (no enzymatic activity) [Chen 2002]; F484W (no enzymatic activity) [Chen 2002]; F484Y (no enzymatic activity) [Chen 2002]; H117A (no enzymatic activity) [Chen 2002]; H117F (no enzymatic activity) [Chen 2002]; H117L/F484Y (no enzymatic activity) [Chen 2002]; H117V (no enzymatic activity) [Chen 2002]; H117Y (no enzymatic activity) [Chen 2002]; H204L (activity similar to wild-type) [Chen 2002]; V368A (no enzymatic activity) [Chen 2002]; V368A (activity similar to wild-type) [Chen 2002]; V368F (no enzymatic activity) [Chen 2002]; V368L (no enzymatic activity) [Chen 2002]; V368L (activity similar to wild-type) [Chen 2002]
Crystal structure in Papilio polyxenes: homology model based on bacterial CYP102 and insect CYP6B4 [Baudry 2003]
Natural substrates and products in Rhodococcus ruber: 7-ethoxycoumarin + [reduced NADPH-hemoprotein reductase] + O2 -> 7-hydroxycoumarin + [oxidized NADPH-hemoprotein reductase] + H2O + ? [Liu 2010b]; 7-methoxycoumarin + [reduced NADPH-hemoprotein reductase] + O2 -> 7-hydroxycoumarin + [oxidized NADPH-hemoprotein reductase] + ? [Liu 2010b]; YP116B3 catalyzes the dealkylation of 7-ethoxycoumarin and the hydroxylation of substituted and unsubstituted aromatics, overview [Liu 2010b]
Substrates and products in Rhodococcus ruber: 7-ethoxycoumarin + [reduced NADPH-hemoprotein reductase] + O2 -> 7-hydroxycoumarin + [oxidized NADPH-hemoprotein reductase] + H2O + ? (O-dealkylation) [Liu 2006]; acenaphthene + [reduced NADPH-hemoprotein reductase] + O2 -> 1-acenaphthenol + [oxidized NADPH-hemoprotein reductase] + H2O [Liu 2006]; cytochrome c + NADH + H+ + O2 <=> ? [Liu 2006]; cytochrome c + O2 + NADH <=> ? [Liu 2006]; ethylbenzene + [reduced NADPH-hemoprotein reductase] + O2 -> 1-phenylethyl alcohol + 2-phenylethyl alcohol + [reduced NADPH-hemoprotein reductase] + O2 (recombinant enzyme) [Liu 2006]; fluorene + [reduced NADPH-hemoprotein reductase] + O2 -> 9-fluorenol + [oxidized NADPH-hemoprotein reductase] + H2O [Liu 2006]; indene + [reduced NADPH-hemoprotein reductase] + O2 -> indenol + [oxidized NADPH-hemoprotein reductase] + H2O [Liu 2006]; m-xylene + [reduced NADPH-hemoprotein reductase] + O2 -> 3-methylbenzyl alcohol + [oxidized NADPH-hemoprotein reductase] + H2O (recombinant enzyme) [Liu 2006]; product identifications, no activity with alpha-pinene, terpeneol, ethoxyresorufin, and cyclohexane, a natural self-sufficient fusion protein consisting of ferredoxin, flavin-containing reductase, and P450 monooxygenase, substrate specificity: in the presence of NADPH, the enzyme shows hydroxylation activity towards polycyclic aromatic hydrocarbons naphthalene, indene, acenaphthene, toluene, fluorene, m-xylene, and ethyl benzene, the conversion of naphthalene, acenaphthene, and fluorene results in respective ring monohydroxylated metabolites, alkyl aromatics like toluene, m-xylene, and ethyl benzene are hydroxylated exclusively at the side chains [Liu 2006]; naphthalene + [reduced NADPH-hemoprotein reductase] + O2 -> 1-naphthol + H2O + [oxidized NADPH-hemoprotein reductase] + H2O (regioselective oxidation) [Liu 2006]; toluene + O2 + NAD(P)H + cytochrome c -> benzyl alcohol + H2O + NAD(P)+ + reduced cytochrome c [Liu 2006]
Cofactors in Rhodococcus ruber: cytochrome c [Liu 2006]; Ferredoxin (bound) [Liu 2006]; FMN (bound, quantification of the molar ratio of FMN to protein of 1.1:1) [Liu 2006]; NAD(P)H (NADPH is preferred to NADH giving twofold higher activity) [Liu 2006]; heme (structure modeling of the heme domain of CYP116B3) [Liu 2010b]; NADH [Liu 2010b]
Metals and ions in Rhodococcus ruber: Fe2+ (heme iron, a cytochrome P450 enzyme) [Liu 2006]; Fe2+ (heme protein) [Liu 2010b]
KM in Rhodococcus ruber: 0.0034 mM for NADPH (pH 7.4, 25°C) [Liu 2006]; 0.126 mM for NADH (pH 7.4, 25°C) [Liu 2006]
kcat in Rhodococcus ruber: 6 s-1 for NADH (pH 7.4, 25°C) [Liu 2006]; 12.75 s-1 for NADPH (pH 7.4, 25°C) [Liu 2006]
Function in Rhodococcus ruber: multifunctional properties of versatile P450s from the basidiomycete [Liu 2010b]
Variants in Rhodococcus ruber: A86T/T91S/A109F/I179F/I267L (site-specific mutagenesis, mutant 70A08 shows 150fold increased dealkylation activity compared to the wild-type enzyme) [Liu 2010b]; site-specific mutagenesis and screening for a gain of function mutant of CYP116B3, dealkylation activity of 12 variants chosen from the primary screening, overview. Identification of a mutant 74H10 that shows a 240fold increased deethylation activity toward 7-ethoxycoumarin and a 10fold increased demethylation activity toward 7-methoxycoumarin [Liu 2010b]; T91S/A109L/I179F/I267L (site-specific mutagenesis, mutant 74H10 shows 240fold increased dealkylation activity compared to the wild-type enzyme) [Liu 2010b]
Subunits in Rhodococcus ruber: x * 89000, recombinant His6-tagged enzyme, SDS-PAGE [Liu 2006]
Molecular weight in Rhodococcus ruber: 89000 Da (x * 89000, recombinant His6-tagged enzyme, SDS-PAGE) [Liu 2006]
pH optimum in Rhodococcus ruber: 7.4 (assay at) [Liu 2006]; 7.5 (assay at) [Liu 2010b]
Temperature optimum in Rhodococcus ruber: 22-25 °C (assay at) [Liu 2006]; 37 °C (assay at) [Liu 2010b]
Cloning in Rhodococcus ruber: DNA sequence and genomic organization determination and analysis, usage of directional genome walking method, overexpression of His6-tagged enzyme in Escherichia coli starin BL21(DE3) [Liu 2006]; expression of wild-type and mutant enzymes in Escherichia coli NovaBlue(DE3) [Liu 2010b]
Purification in Rhodococcus ruber: recombinant His6-tagged enzyme from Escherichia coli strain BL21(DE3) by metal affinity chromatography [Liu 2006]
Application in Rhodococcus ruber: the Cyt P450 monooxygenases can be utilized in the bioremediation of pollutants, as these enzymes convert chemically inert compounds to more water-soluble, hydroxylated derivatives, which may be suitable substrates for many other enzymes [Liu 2006]
Natural substrates and products in Oryctolagus cuniculus: prostaglandin + [reduced NADPH-hemoprotein reductase] + O2 -> 20-hydroxy-prostaglandin + [oxidized NADPH-hemoprotein reductase] + H2O (physiological functions are the metabolic inactivation of prostaglandins and the production of 20-hydroxyeicosatetraenoic acid, CYP4A4) [Kikuta 2002]
Substrates and products in Oryctolagus cuniculus: no activity with prostaglandins of E type, CYP4A6 [Kikuta 2002]; no activity with prostaglandins of E type, CYP4A7 [Kikuta 2002]; prostaglandin A1 + [reduced NADPH-hemoprotein reductase] + O2 -> 20-hydroxy-prostaglandin A1 + [oxidized NADPH-hemoprotein reductase] + H2O (CYP4A4) [Kikuta 2002]; prostaglandin A1 + [reduced NADPH-hemoprotein reductase] + O2 -> 20-hydroxy-prostaglandin A1 + [oxidized NADPH-hemoprotein reductase] + H2O (CYP4A6) [Kikuta 2002]; prostaglandin A1 + [reduced NADPH-hemoprotein reductase] + O2 -> 20-hydroxy-prostaglandin A1 + [oxidized NADPH-hemoprotein reductase] + H2O (CYP4A7) [Kikuta 2002]; prostaglandin A2 + [reduced NADPH-hemoprotein reductase] + O2 -> 20-hydroxy-prostaglandin A2 + [oxidized NADPH-hemoprotein reductase] + H2O (CYP4A4) [Kikuta 2002]; prostaglandin A2 + [reduced NADPH-hemoprotein reductase] + O2 -> 20-hydroxy-prostaglandin A2 + [oxidized NADPH-hemoprotein reductase] + H2O (CYP4A6) [Kikuta 2002]; prostaglandin A2 + [reduced NADPH-hemoprotein reductase] + O2 -> 20-hydroxy-prostaglandin A2 + [oxidized NADPH-hemoprotein reductase] + H2O (CYP4A7) [Kikuta 2002]; prostaglandin D2 + [reduced NADPH-hemoprotein reductase] + O2 -> 20-hydroxy-prostaglandin D2 + [oxidized NADPH-hemoprotein reductase] + H2O (CYP4A4) [Kikuta 2002]; prostaglandin E1 + [reduced NADPH-hemoprotein reductase] + O2 -> 20-hydroxy-prostaglandin E1 + [oxidized NADPH-hemoprotein reductase] + H2O (CYP4A4) [Kikuta 2002]; prostaglandin E2 + [reduced NADPH-hemoprotein reductase] + O2 -> 20-hydroxy-prostaglandin E2 + [oxidized NADPH-hemoprotein reductase] + H2O (CYP4A4) [Kikuta 2002]; prostaglandin F2alpha + [reduced NADPH-hemoprotein reductase] + O2 -> 20-hydroxy-prostaglandin F2alpha + [oxidized NADPH-hemoprotein reductase] + H2O (CYP4A4) [Kikuta 2002]; 7-ethoxy-trifluoromethylcoumarin + [reduced NADPH-hemoprotein reductase] + O2 -> ? (O-deethylation) [Zhao 2006]; regiospecific and stereo-specific activity, overview [Zhao 2006]; 7-ethoxy-4-trifluoromethylcoumarin + [reduced NADPH-hemoprotein reductase] + O2 -> 7-hydroxy-4-trifluoromethylcoumarin + [oxidized NADPH-hemoprotein reductase] + H2O (CYP1A2 cooperates with NADPH-cytochrome P450 reductase, which provides NADPH for the reaction. Interaction with their redox partner, NADPH-cytochrome P450 reductase, i.e. CPR, in a 1:1 molar ratio) [Brignac-Huber 2011]; 7-ethoxyresorufin + [reduced NADPH-hemoprotein reductase] + O2 -> resorufin + ethanol + [oxidized NADPH-hemoprotein reductase] + H2O [Brignac-Huber 2011]
Substrates and products in Oryctolagus cuniculus: CYP1A2 cooperates with NADPH-cytochrome P450 reductase, CPR. Differential sensitivity of CPR binding to CYP1A2 depending on the substrate present, overview [Brignac-Huber 2011]
Cofactors in Oryctolagus cuniculus: heme [Brignac-Huber 2011]; NADPH [Brignac-Huber 2011]
Metals and ions in Oryctolagus cuniculus: Fe2+ (heme iron, His226 is involved in metal ion coordination) [Zhao 2006]; Fe2+ (heme protein) [Brignac-Huber 2011]
Inhibitors (-) in Oryctolagus cuniculus: bifonazole (an anti-fungal drug, complex formation with CYP2B4, inhibits monooxygenase activity and induces a type II binding spectrum in CYP2B4 mutant H226Y, plastic regions efficiently, because conformational changes are clustered, the 2B4-bifonazole dimer is different from the ligand-free 2B4dH dimer, which involves the coordination of His226 to the heme iron of the other monomer) [Zhao 2006]
Localisation in Oryctolagus cuniculus: microsome [Zhao 2006, Brignac-Huber 2011]; endoplasmic reticulum [Brignac-Huber 2011]
Source tissue in Oryctolagus cuniculus: liver (CYP4A6) [Kikuta 2002]; lung [Kikuta 2002]; small intestine (CYP4A7) [Kikuta 2002]; liver [Brignac-Huber 2011]
Variants in Oryctolagus cuniculus: H226Y (site-directed mutagenesis, altered coordination of the Fe2+ ion and binding of inhibitor bifonazole) [Zhao 2006]
Subunits in Oryctolagus cuniculus: dimer [Zhao 2006]
pH optimum in Oryctolagus cuniculus: 7.4 (assay at) [Brignac-Huber 2011]
Temperature optimum in Oryctolagus cuniculus: 37 °C (assay at) [Brignac-Huber 2011]
Crystal structure in Oryctolagus cuniculus: purified recombinant mutant enzyme H226Y in complex with bifonazole, X-ray diffraction structure determination and analysis at 2.3 A resolution [Zhao 2006]
Cloning in Oryctolagus cuniculus: expression of mutant H226Y in Escherichia coli [Zhao 2006]
Purification in Oryctolagus cuniculus: recombinant mutant H226Y from Escherichia coli by ion exchange chromatography and ultracentrifugation [Zhao 2006]; CYP1A2 with NADPH-cytochrome P450 reductase preparation of endoplasmic reticulum membranes from microsomes, formation into lipid vesicles. the lipid composition of purified lipid vesicles affects CYP1A2 substrate metabolism and NADPH-cytochrome P450 reductase-CYP1A2 binding [Brignac-Huber 2011]
Substrates and products in Bacillus subtilis: beta-ionone + [reduced NADPH-hemoprotein reductase] + O2 -> ? + [oxidized NADPH-hemoprotein reductase] + H2O (substrate only for mutant A74G/F88V/S189Q) [Lentz 2004]; capric acid + [reduced NADPH-hemoprotein reductase] + O2 -> ? + [oxidized NADPH-hemoprotein reductase] + H2O (about 10% of the activity with palmitic acid, wild-type) [Lentz 2004]; caprylic acid + [reduced NADPH-hemoprotein reductase] + O2 -> ? + [oxidized NADPH-hemoprotein reductase] + H2O (substrate only for mutant A74G/F88V/S189Q) [Lentz 2004]; lauric acid + [reduced NADPH-hemoprotein reductase] + O2 -> ? + [oxidized NADPH-hemoprotein reductase] + H2O [Lentz 2004]; naphthalene + [reduced NADPH-hemoprotein reductase] + O2 -> ? + [oxidized NADPH-hemoprotein reductase] + H2O (substrate only for mutant A74G/F88V/S189Q) [Lentz 2004]; octane + [reduced NADPH-hemoprotein reductase] + O2 -> ? + [oxidized NADPH-hemoprotein reductase] + H2O (substrate only for mutant A74G/F88V/S189Q and for mutant A74G/S189Q) [Lentz 2004]; omega-(p-nitrophenyl)decanoic acid + [reduced NADPH-hemoprotein reductase] + O2 -> ? + [oxidized NADPH-hemoprotein reductase] + H2O [Lentz 2004]; omega-(p-nitrophenyl)dodecanoic acid + [reduced NADPH-hemoprotein reductase] + O2 -> ? + [oxidized NADPH-hemoprotein reductase] + H2O [Lentz 2004]; omega-(p-nitrophenyl)octanoic acid + [reduced NADPH-hemoprotein reductase] + O2 -> ? + [oxidized NADPH-hemoprotein reductase] + H2O [Lentz 2004]; palmitic acid + [reduced NADPH-hemoprotein reductase] + O2 -> ? + [oxidized NADPH-hemoprotein reductase] + H2O [Lentz 2004]; activity involves cytochrome c reduction, CYP102A3 hydroxylates and epoxidizes middle to long chain saturated, unsaturated and branched fatty acids at subterminal positions [Eiben 2006]
Cofactors in Bacillus subtilis: cytochrome c [Eiben 2006]; FAD (bound) [Eiben 2006]; FMN (bound) [Eiben 2006]; NADPH [Eiben 2006]
Metals and ions in Bacillus subtilis: Fe2+ (a heme-containing P450 monooxygenase) [Eiben 2006]
Activators (+) in Bacillus subtilis: dimethylsulfoxid (up to 25% v/v) [Lentz 2004]
KM in Bacillus subtilis: 0.0064 mM for omega-(p-nitrophenyl)decanoic acid (pH 8.0, mutant A74G/F88V/S189Q) [Lentz 2004]; 0.0065 mM for omega-(p-nitrophenyl)dodecanoic acid (pH 8.0, mutant A74G/F88V/S189Q) [Lentz 2004]; 0.0104 mM for omega-(p-nitrophenyl)dodecanoic acid (pH 8.0, wild-type) [Lentz 2004]; 0.0245 mM for omega-(p-nitrophenyl)decanoic acid (pH 8.0, wild-type) [Lentz 2004]; 0.0319 mM for omega-(p-nitrophenyl)octanoic acid (pH 8.0, mutant A74G/F88V/S189Q) [Lentz 2004]; 0.0618 mM for omega-(p-nitrophenyl)octanoic acid (pH 8.0, wild-type) [Lentz 2004]
kcat in Bacillus subtilis: 0.4 s-1 for omega-(p-nitrophenyl)octanoic acid (pH 8.0, wild-type) [Lentz 2004]; 1.3 s-1 for omega-(p-nitrophenyl)dodecanoic acid (pH 8.0, mutant A74G/F88V/S189Q) [Lentz 2004]; 1.3 s-1 for omega-(p-nitrophenyl)decanoic acid (pH 8.0, mutant A74G/F88V/S189Q) [Lentz 2004]; 1.5 s-1 for omega-(p-nitrophenyl)decanoic acid (pH 8.0, wild-type) [Lentz 2004]; 3.1 s-1 for omega-(p-nitrophenyl)dodecanoic acid (pH 8.0, wild-type) [Lentz 2004]; 3.5 s-1 for omega-(p-nitrophenyl)octanoic acid (pH 8.0, mutant A74G/F88V/S189Q) [Lentz 2004]
Variants in Bacillus subtilis: A74G/F88V (substrate specificity similar to wild-type) [Lentz 2004]; A74G/F88V/S189Q (substrate spectrum much broader than for wild-type) [Lentz 2004]; A74G/S189Q (substrate specificity similar to wild-type) [Lentz 2004]
Subunits in Bacillus subtilis: the enzyme is a natural fusion enzyme composed of an N-terminal heme monooxygenase linked to the C-terminal diflavin reductase domain [Eiben 2006]
Stability in Bacillus subtilis: not stable in NaCl above 150 mM [Lentz 2004]
Organic solvents in Bacillus subtilis: DMSO (stable, and activity increases in presence of up to 25% DMSO (v/v)) [Lentz 2004]
Cloning in Bacillus subtilis: expression in Escherichia coli in fed-batch fermentation [Eiben 2006]
Purification in Bacillus subtilis: several purification protocols are published, based on ion exchange chromatography, hydrophobic interaction chromatography or metal affinity chromatography, resulting in high levels of purity depending on the further application of the enzymes [Eiben 2006]
Application in Bacillus subtilis: synthesis (the enzyme is intersting for regioselective production of compounds) [Eiben 2006]
Reaction and mechanism in Zea mays: RH + [reduced NADPH-hemoprotein reductase] + O2 = ROH + [oxidized NADPH-hemoprotein reductase] + H2O (reaction mechanism) [Gorinova 2005]
Natural substrates and products in Zea mays: bentazon + [reduced NADPH-hemoprotein reductase] + O2 -> ? (ring-hydroxylation) [Gorinova 2005]; chlorotoluron + [reduced NADPH-hemoprotein reductase] + O2 -> ? (ring methyl-hydroxylation) [Gorinova 2005]; the enzyme catalyzes a wide range of reactions in secondary metabolism, overview, the enzyme is important in metabolism of herbicides, overview [Gorinova 2005]
Substrates and products in Zea mays: anthraquinone-1,5-disulfonic acid + [reduced NADPH-hemoprotein reductase] + O2 -> ? (activity only in shoots) [Page 2009]; anthraquinone-1,8-disulfonic acid + [reduced NADPH-hemoprotein reductase] + O2 -> ? (activity only in shoots) [Page 2009]; anthraquinone-1-sulfonic acid + [reduced NADPH-hemoprotein reductase] + O2 -> ? (activity only in shoots) [Page 2009]; anthraquinone-2,6-disulfonic acid + [reduced NADPH-hemoprotein reductase] + O2 -> ? (activity in shoots and roots) [Page 2009]; anthraquinone-2-sulfonic acid + [reduced NADPH-hemoprotein reductase] + O2 -> ? (activity in shoots and roots) [Page 2009]
Cofactors in Zea mays: FAD [Gorinova 2005]; NADPH [Gorinova 2005]
Metals and ions in Zea mays: Fe2+ (heme iron) [Gorinova 2005]
Activators (+) in Zea mays: induction of P450 in wounded tissues, all plant P450s depend on NADPH-cytochrome P450 reductase for providing the reducing equivalents needed to activate molecular oxygen, induction of the enzyme by light due to coupling of P450 monooxygenase to photosynthetic electron transfer systems in chloroplasts, overview [Gorinova 2005]
Specific activity in Zea mays: 0.0126 µmol/min/mg (shoots, exposed to anthraquinone-1,5-disulfonic acid) [Page 2009]; 0.0246 µmol/min/mg (shoots, not exposed to anthraquinone-1,5-disulfonic acid) [Page 2009]; 0.025 µmol/min/mg (shoots, exposed to anthraquinone-1,8-disulfonic acid) [Page 2009]; 0.034 µmol/min/mg (shoots, not exposed to anthraquinone-1,8-disulfonic acid) [Page 2009]; 0.043 µmol/min/mg (shoots, exposed to anthraquinone-1-sulfonic acid) [Page 2009]; 0.0498 µmol/min/mg (roots, exposed to anthraquinone-2-sulfonic acid) [Page 2009]; 0.05 µmol/min/mg (roots, exposed to anthraquinone-2,6-disulfonic acid) [Page 2009]; 0.056 µmol/min/mg (shoots, not exposed to anthraquinone-1-sulfonic acid) [Page 2009]; 0.1 µmol/min/mg (shoots, exposed to anthraquinone-2,6-disulfonic acid) [Page 2009]; 0.102 µmol/min/mg (roots, not exposed to anthraquinone-2-sulfonic acid) [Page 2009]; 0.116 µmol/min/mg (shoots, exposed to anthraquinone-2-sulfonic acid) [Page 2009]; 0.12 µmol/min/mg (roots, not exposed to anthraquinone-2,6-disulfonic acid) [Page 2009]; 0.122 µmol/min/mg (shoots, not exposed to anthraquinone-2,6-disulfonic acid) [Page 2009]; 0.139 µmol/min/mg (shoots, not exposed to anthraquinone-2-sulfonic acid) [Page 2009]
Localisation in Zea mays: microsome (membrane-bound) [Gorinova 2005]; microsome [Page 2009]
Source tissue in Zea mays: root [Page 2009]; shoot [Page 2009]
Subunits in Zea mays: the enzyme is a membrane-bound heme protein, that consists of a protoporphyrin IX and an apoprotein, which confers the substrate specificity [Gorinova 2005]
Application in Zea mays: agriculture (the enzyme is of great importance commercially not only from the point of view of herbicide resistance but also in terms of ecotoxicology) [Gorinova 2005]; environmental protection (the enzyme is of great importance commercially not only from the point of view of herbicide resistance but also in terms of ecotoxicology) [Gorinova 2005]
Substrates and products in Rhodococcus sp.: 7-ethoxycoumarin + NADPH + H+ + O2 -> 7-hydroxycoumarin + NADP+ + H2O + ? (mediates the O-dealkylation) [Zhang 2010a]; no hydroxylation activity towards naphthalene, indene, ethyl benzene, and m-xylene [Zhang 2010a]; p-chlorothioanisole + [reduced NADPH-hemoprotein reductase] + O2 -> ? [Zhang 2010a]; p-fluorothioanisole + [reduced NADPH-hemoprotein reductase] + O2 -> ? [Zhang 2010a]; p-methoxythioanisole + [reduced NADPH-hemoprotein reductase] + O2 -> ? [Zhang 2010a]; p-tolyl methyl sulfide + [reduced NADPH-hemoprotein reductase] + O2 -> ? [Zhang 2010a]; phenyl ethyl sulfide + [reduced NADPH-hemoprotein reductase] + O2 -> ? [Zhang 2010a]; 4-chlorothioanisole + [reduced NADPH-hemoprotein reductase] + O2 -> 4-chlorothioanisole sulfoxide + [oxidized NADPH-hemoprotein reductase] + H2O (enantioselectivity for the biosulfoxidation catalyzed by the recombinant enzyme expressed from an improved engineered Escherichia coli strain) [Zhang 2010b]; 4-fluorothioanisole + [reduced NADPH-hemoprotein reductase] + O2 -> 4-fluorothioanisole sulfoxide + [oxidized NADPH-hemoprotein reductase] + H2O (enantioselectivity for the biosulfoxidation catalyzed by the recombinant enzyme expressed from an improved engineered Escherichia coli strain) [Zhang 2010b]; 4-methoxythioanisole + [reduced NADPH-hemoprotein reductase] + O2 -> 4-methoxythioanisole sulfoxide + [oxidized NADPH-hemoprotein reductase] + H2O (enantioselectivity for the biosulfoxidation catalyzed by the recombinant enzyme expressed from an improved engineered Escherichia coli strain) [Zhang 2010b]; 4-tolylmethylsulfide + [reduced NADPH-hemoprotein reductase] + O2 -> 4-tolylmethylsulfoxide + [oxidized NADPH-hemoprotein reductase] + H2O (enantioselectivity for the biosulfoxidation catalyzed by the recombinant enzyme expressed from an improved engineered Escherichia coli strain) [Zhang 2010b]; ethyl methyl sulfide + [reduced NADPH-hemoprotein reductase] + O2 -> ethyl methyl sulfoxide + [oxidized NADPH-hemoprotein reductase] + H2O (enantioselectivity for the biosulfoxidation catalyzed by the recombinant enzyme expressed from an improved engineered Escherichia coli strain) [Zhang 2010b]; phenyl methyl sulfide + [reduced NADPH-hemoprotein reductase] + O2 -> phenyl methyl sulfoxide + [oxidized NADPH-hemoprotein reductase] + H2O (enantioselectivity for the biosulfoxidation catalyzed by the recombinant enzyme expressed from an improved engineered Escherichia coli strain) [Zhang 2010b]
Cofactors in Rhodococcus sp.: FMN (the C-terminal reductase portion of P450SMO comprises an FMN-binding) [Zhang 2010a]; NADH (the C-terminal reductase portion of P450SMO comprises an NADH-binding) [Zhang 2010a]; NADPH [Zhang 2010a, Zhang 2010b]; heme [Zhang 2010b]
Metals and ions in Rhodococcus sp.: Fe2+ (the C-terminal reductase portion of P450SMO comprises a [2Fe2S] ferredoxin center) [Zhang 2010a]; Fe2+ (heme protein) [Zhang 2010b]
Inhibitors (-) in Rhodococcus sp.: imidazole (at 20 mM, only half of P450SMO activity remains) [Zhang 2010a]
Molecular weight in Rhodococcus sp.: 87190 Da (sequence analysis) [Zhang 2010a]
pH optimum in Rhodococcus sp.: 7 (toward p-chlorothioanisole) [Zhang 2010a]; 7.5 (whole cell assay) [Zhang 2010b]
pH range in Rhodococcus sp.: 5.5-8.5 (recombinant Escherichia coli cell expressing the enzyme, below 7.0 or over 8.0 the enzyme activity decreases drastically, pH profile, overview) [Zhang 2010b]
Temperature optimum in Rhodococcus sp.: 30 °C (toward p-chlorothioanisole) [Zhang 2010a]; 30 °C (whole cell assay) [Zhang 2010b]
Temperature range in Rhodococcus sp.: 20-50 °C (recombinant Escherichia coli cell expressing the enzyme, at higher temperatures over 30°C, the activity decreases significantly, temperature profile, overview) [Zhang 2010b]
pI in Rhodococcus sp.: 5.17 [Zhang 2010a]
Cloning in Rhodococcus sp.: into the pET28a (+) vector and expressed in Escherichia coli BL21 (DE3) [Zhang 2010a]; high level and functional expression of P450SMO in Escherichia coli strain BL21, method optimization and evaluation, overview [Zhang 2010b]
Purification in Rhodococcus sp.: gel filtration [Zhang 2010a]
Application in Rhodococcus sp.: biotechnology (enzymatic activity of P450SMO makes it an attractive biocatalyst for asymmetric synthesis of enantiopure sulfoxides) [Zhang 2010a]

Enzyme: EC 1.14.14.1: unspecific monooxygenase.
Protein in Bacillus licheniformis: strain DSM13 [Dietrich 2008]
Names used in Bacillus licheniformis: CYP102A1 [Dietrich 2008]; CYP102A2 [Dietrich 2008]; CYP102A3 [Dietrich 2008]; CYP102A7 [Dietrich 2008]; P450 monooxygenase [Dietrich 2008]
Protein in Papilio polyxenes: CYP6B1 (Q04552) (black swallowtail caterpillar) [Chen 2002]; studied in [Baudry 2003]
Names used in Papilio polyxenes: CYP6B1v1 [Chen 2002]; CYP6B1 [Baudry 2003]
Protein in Rhodococcus ruber: Q52TE7 (strain DSM 44319) [Liu 2006]; studied in [Liu 2010b]
Names used in Rhodococcus ruber: class IV cytochrome P450 monooxygenase [Liu 2006]; CYP116B3 [Liu 2010b]; cytochrome P450 monooxygenase 116B3 [Liu 2010b]
Protein in Oryctolagus cuniculus: studied in [Kikuta 2002, Zhao 2006, Brignac-Huber 2011]
Names used in Oryctolagus cuniculus: CYP4A4 [Kikuta 2002]; CYP4A6 [Kikuta 2002]; CYP4A7 [Kikuta 2002]; CYP2B4 [Zhao 2006]; cytochrome P450 2B4 [Zhao 2006]; CYP1A2 [Brignac-Huber 2011]
Protein in Bacillus subtilis: isozyme CYP102A3, natural fusion protein consisting of a heme domain and a reductase domain [Lentz 2004]; studied in [Eiben 2006]
Names used in Bacillus subtilis: CYP102 monooxygenase [Eiben 2006]; CYP102A3 [Eiben 2006]
Protein in Zea mays: studied in [Gorinova 2005, Page 2009]
Names used in Zea mays: cytochrome P450 monooxygenase [Gorinova 2005, Page 2009]
Protein in Rhodococcus sp.: studied in [Zhang 2010a, Zhang 2010b]
Names used in Rhodococcus sp.: cytochrome P450 monooxygenase [Zhang 2010a, Zhang 2010b]; P450SMO [Zhang 2010a, Zhang 2010b]; P450SMO belongs to class IV of P450 monooxygenase [Zhang 2010b]

References:
[Chen 2002] Chen, J.S.; Berenbaum, M.R.; Schuler, M.A. Amino acids in SRS1 and SRS6 are critical for furanocoumarin metabolism by CYP6B1v1, a cytochrome P450 monooxygenase (2002), Insect Mol. Biol., 11, 175-186.
[Lentz 2004] Lentz, O.; Urlacher, V.; Schmid, R.D. Substrate specificity of native and mutated cytochrome P450 (CYP102A3) from Bacillus subtilis (2004), J. Biotechnol., 108, 41-49.
[Kikuta 2002] Kikuta, Y.; Kusunose, E.; Kusunose, M. Prostaglandin and leukotriene omega-hydroxylases (2002), Prostaglandins, 68-69, 345-362.
[Baudry 2003] Baudry, J.; Li, W.; Pan, L.; Berenbaum, M.R.; Schuler, M.A. Molecular docking of substrates and inhibitors in the catalytic site of CYP6B1, an insect cytochrome P450 monooxygenase (2003), Protein Eng., 16, 577-587.
[Liu 2006] Liu, L.; Schmid, R.D.; Urlacher, V.B. Cloning, expression, and characterization of a self-sufficient cytochrome P450 monooxygenase from Rhodococcus ruber DSM 44319 (2006), Appl. Microbiol. Biotechnol., 72, 876-882.
[Gorinova 2005] Gorinova, N.; Nedkovska, M.; Atanassov, A. Cytochrome P450 monooxygenase as a tool for metabolizing of herbicides in plants (2005), Biotechnol. Biotechnol. Equip., 19, 105-115.
[Zhao 2006] Zhao, Y.; White, M.A.; Muralidhara, B.K.; Sun, L.; Halpert, J.R.; Stout, C.D. Structure of microsomal cytochrome P450 2B4 complexed with the antifungal drug bifonazole: insight into P450 conformational plasticity and membrane interaction (2006), J. Biol. Chem., 281, 5973-5981.
[Eiben 2006] Eiben, S.; Kaysser, L.; Maurer, S.; Kuehnel, K.; Urlacher, V.B.; Schmid, R.D. Preparative use of isolated CYP102 monooxygenases - a critical appraisal (2006), J. Biotechnol., 124, 662-669.
[Dietrich 2008] Dietrich, M.; Eiben, S.; Asta, C.; Do, T.A.; Pleiss, J.; Urlacher, V.B. Cloning, expression and characterisation of CYP102A7, a self-sufficient P450 monooxygenase from Bacillus licheniformis (2008), Appl. Microbiol. Biotechnol., 79, 931-940.
[Zhang 2010a] Zhang, J.D.; Li, A.T.; Yang, Y.; Xu, J.H. Sequence analysis and heterologous expression of a new cytochrome P450 monooxygenase from Rhodococcus sp. for asymmetric sulfoxidation (2010), Appl. Microbiol. Biotechnol., 85, 615-624.
[Page 2009] Page, V.; Schwitzguebel, J.P. Metabolism of sulphonated anthraquinones in rhubarb, maize and celery: the role of cytochromes P450 and peroxidases (2009), Plant Cell Rep., 28, 1725-1735.
[Zhang 2010b] Zhang, J.; Li, A.; Xu, J. Improved expression of recombinant cytochrome P450 monooxygenase in Escherichia coli for asymmetric oxidation of sulfides (2010), Bioprocess Biosyst. Eng., 33, 1043-1049.
[Liu 2010b] Liu, L.; Schmid, R.D.; Urlacher, V.B. Engineering cytochrome P450 monooxygenase CYP 116B3 for high dealkylation activity (2010), Biotechnol. Lett., 32, 841-845.
[Brignac-Huber 2011] Brignac-Huber, L.; Reed, J.R.; Backes, W.L. Organization of NADPH-cytochrome P450 reductase and CYP1A2 in the endoplasmic reticulum - microdomain localization affects monooxygenase function (2011), Mol. Pharmacol., 79, 549-557.